RHEA:21248: RNA-directed RNA polymerase (part 2 of 13)

Enzyme classification: EC 2.7.7.48, RNA-directed RNA polymerase; EC 2.7.7.6, DNA-directed RNA polymerase
Equation: RNA(n) + a ribonucleoside 5'-triphosphate = RNA(n+1) + diphosphate
Participants:
- RNA(n): POLYMER:14527; formula H2O(C5H7O6PR)n, charge (0)(-1)n; polymer of CHEBI:140395
- a ribonucleoside 5'-triphosphate [nucleoside 5'-triphoshate(4−)]: CHEBI:61557; formula C5H8O13P3R, charge -4; SMILES *[C@@H]1O[C@H](COP(=O)([O-])OP(=O)([O-])OP(=O)([O-])[O-])[C@@H](O)[C@H]1O
- RNA(n+1): POLYMER:17342; formula H2O(C5H7O6PR)n+1, charge (0)(-1)n+1; polymer of CHEBI:140395
- diphosphate [diphosphate(3−)]: CHEBI:33019; formula HO7P2, charge -3; SMILES O=P([O-])([O-])OP(=O)([O-])O
Status: approved, chemically balanced.
Gene Ontology function: GO:0034062 5'-3' RNA polymerase activity
Cross-references: EcoCyc DNA-DIRECTED-RNA-POLYMERASE-RXN; MetaCyc DNA-DIRECTED-RNA-POLYMERASE-RXN; MetaCyc RNA-DIRECTED-RNA-POLYMERASE-RXN; KEGG R00444

- Atkinsonella hypoxylon virus (isolate 2H) (AhV): RNA-directed RNA polymerase (Q85055)
- Atlantic halibut nervous necrosis virus (AhNNV): RNA-directed RNA polymerase (Q9DIC5; by sequence model)
- Atropa belladonna (Belladonna) (Deadly nightshade): rpoA, DNA-directed RNA polymerase subunit alpha (Q8S8V9; by sequence model); rpoB, DNA-directed RNA polymerase subunit beta (Q8S8X9; by sequence model); rpoC1, DNA-directed RNA polymerase subunit beta' (Q8S8Y0; by sequence model); rpoC2, DNA-directed RNA polymerase subunit beta'' (Q8S8Y1; by sequence model)
- Aura virus (AURAV): Polyprotein P1234 (Q86924; by sequence model)
- Australian bat lyssavirus (isolate Bat/AUS/1996) (ABLV): L, Large structural protein (Q9QSP0; by sequence model)
- Australian bat lyssavirus (isolate Human/AUS/1998) (ABLV): L, Large structural protein (Q8JTG9; by sequence model)
- Australopyrum velutinum (Mountain wheat-grass) (Agropyron velutinum): rpoA, DNA-directed RNA polymerase subunit alpha (P93993; by sequence model)
- Autographa californica nuclear polyhedrosis virus (AcMNPV): LEF-8, Probable DNA-directed RNA polymerase catalytic subunit (P41452)
- Avian encephalomyelitis virus (strain Calnek vaccine) (AEV): Genome polyprotein (Q9YLS4; by sequence model)
- Avian encephalomyelitis virus (strain L2Z) (AEV): Genome polyprotein (Q6WQ42; by sequence model)
- Avian encephalomyelitis virus (strain Van Reokel) (AEV): Genome polyprotein (Q6R325; by sequence model)
- Avian hepatitis E virus (isolate Chicken/California/Meng) (AHEV): ORF1, Non-structural polyprotein pORF1 (Q6QLN1; by sequence model)
- Avian infectious bronchitis virus (strain Beaudette CK) (IBV): rep, Replicase polyprotein 1ab (P0C6Y2; by sequence model)
- Avian infectious bronchitis virus (strain Beaudette) (IBV): rep, Replicase polyprotein 1ab (P0C6Y1; by sequence model)
- Avian infectious bronchitis virus (strain M41) (IBV): rep, Replicase polyprotein 1ab (P0C6Y3; by sequence model)
- Avian infectious bursal disease virus (IBDV) (Gumboro disease virus): VP1, RNA-directed RNA polymerase (Q9Q6Q5; by sequence model)
- Avian infectious bursal disease virus (isolate Chicken/UK/UK661/1989) (IBDV) (Gumboro disease virus): VP1, RNA-directed RNA polymerase (Q82630; by sequence model)
- Avian infectious bursal disease virus (strain 52/70) (IBDV) (Gumboro disease virus): VP1, RNA-directed RNA polymerase (P31817; by sequence model)
- Avian infectious bursal disease virus (strain Australian 002-73) (IBDV) (Gumboro disease virus): VP1, RNA-directed RNA polymerase (P12918; by sequence model)
- Avian infectious bursal disease virus (strain Chicken/Cuba/Soroa/1998) (IBDV) (Gumboro disease virus): VP1, RNA-directed RNA polymerase (A7L9Z4; by sequence model)
- Avian metapneumovirus (isolate Canada goose/Minnesota/15a/2001) (AMPV): L, RNA-directed RNA polymerase L (Q2Y2L8; by sequence model)
- Avian nephritis virus 1 (ANV-1): ORF1, Non-structural polyprotein 1A (P0C6K7); ORF1, Non-structural polyprotein 1AB (Q9JGF2; by sequence model)
- Azoarcus olearius: rpoA, DNA-directed RNA polymerase subunit alpha (A1KB01; by sequence model); rpoC, DNA-directed RNA polymerase subunit beta' (A1KB33; by sequence model); rpoB, DNA-directed RNA polymerase subunit beta (A1KB34; by sequence model); rpoZ, DNA-directed RNA polymerase subunit omega (A1KCL2; by sequence model)
- Azobacteroides pseudotrichonymphae genomovar. CFP2: rpoC, DNA-directed RNA polymerase subunit beta' (B6YPZ6; by sequence model)
- Azorhizobium caulinodans (strain ATCC 43989 / DSM 5975 / JCM 20966 / LMG 6465 / NBRC 14845 / NCIMB 13405 / ORS 571): rpoB, DNA-directed RNA polymerase subunit beta (A8HTY8; by sequence model); rpoC, DNA-directed RNA polymerase subunit beta' (A8HTZ1; by sequence model); rpoZ, DNA-directed RNA polymerase subunit omega (A8I0F9; by sequence model); rpoA, DNA-directed RNA polymerase subunit alpha (A8IAN5; by sequence model)
- Azotobacter vinelandii (strain DJ / ATCC BAA-1303): rpoZ, DNA-directed RNA polymerase subunit omega (C1DI45; by sequence model); rpoB, DNA-directed RNA polymerase subunit beta (C1DKK5; by sequence model)
- Bacillus anthracis: rpoC, DNA-directed RNA polymerase subunit beta' (P77819; by sequence model); rpoY, DNA-directed RNA polymerase subunit epsilon (Q81MQ7; by sequence model); rpoA, DNA-directed RNA polymerase subunit alpha (Q81VQ4; by sequence model); rpoB, DNA-directed RNA polymerase subunit beta (Q81VT8; by sequence model); rpoZ, DNA-directed RNA polymerase subunit omega (Q81WG8; by sequence model)
- Bacillus anthracis (strain A0248): rpoZ, DNA-directed RNA polymerase subunit omega (C3P641; by sequence model); rpoY, DNA-directed RNA polymerase subunit epsilon (C3P6Y3; by sequence model); rpoB, DNA-directed RNA polymerase subunit beta (C3P9P7; by sequence model)
- Bacillus anthracis (strain CDC 684 / NRRL 3495): rpoZ, DNA-directed RNA polymerase subunit omega (C3L757; by sequence model); rpoY, DNA-directed RNA polymerase subunit epsilon (C3LI42; by sequence model); rpoB, DNA-directed RNA polymerase subunit beta (C3LJ74; by sequence model)
- Bacillus cereus (strain 03BB102): rpoZ, DNA-directed RNA polymerase subunit omega (C1EP94; by sequence model); rpoY, DNA-directed RNA polymerase subunit epsilon (C1EPZ0; by sequence model); rpoB, DNA-directed RNA polymerase subunit beta (C1ET31; by sequence model)
- Bacillus cereus (strain AH187): rpoZ, DNA-directed RNA polymerase subunit omega (B7HLK3; by sequence model); rpoY, DNA-directed RNA polymerase subunit epsilon (B7HMU7; by sequence model); rpoB, DNA-directed RNA polymerase subunit beta (B7HQT6; by sequence model)
- Bacillus cereus (strain AH820): rpoZ, DNA-directed RNA polymerase subunit omega (B7JJV7; by sequence model); rpoY, DNA-directed RNA polymerase subunit epsilon (B7JKV0; by sequence model)
- Bacillus cereus (strain ATCC 10987 / NRS 248): rpoY, DNA-directed RNA polymerase subunit epsilon (Q731Z0; by sequence model); rpoA, DNA-directed RNA polymerase subunit alpha (Q73F69; by sequence model); rpoC, DNA-directed RNA polymerase subunit beta' (Q73FA3; by sequence model); rpoB, DNA-directed RNA polymerase subunit beta (Q73FA4; by sequence model)
- Bacillus cereus (strain ATCC 14579 / DSM 31 / CCUG 7414 / JCM 2152 / NBRC 15305 / NCIMB 9373 / NCTC 2599 / NRRL B-3711): rpoY, DNA-directed RNA polymerase subunit epsilon (Q819K0; by sequence model); rpoZ, DNA-directed RNA polymerase subunit omega (Q819T7; by sequence model); rpoA, DNA-directed RNA polymerase subunit alpha (Q81J18; by sequence model); rpoC, DNA-directed RNA polymerase subunit beta' (Q81J47; by sequence model); rpoB, DNA-directed RNA polymerase subunit beta (Q81J48; by sequence model)
- Bacillus cereus (strain B4264): rpoZ, DNA-directed RNA polymerase subunit omega (B7H6K7; by sequence model); rpoY, DNA-directed RNA polymerase subunit epsilon (B7H6W3; by sequence model); rpoB, DNA-directed RNA polymerase subunit beta (B7HJ40; by sequence model)
- Bacillus cereus (strain G9842): rpoB, DNA-directed RNA polymerase subunit beta (B7IT11; by sequence model); rpoZ, DNA-directed RNA polymerase subunit omega (B7IUM9; by sequence model); rpoY, DNA-directed RNA polymerase subunit epsilon (B7IVL3; by sequence model)
- Bacillus cereus (strain Q1): rpoZ, DNA-directed RNA polymerase subunit omega (B9IVU6; by sequence model); rpoY, DNA-directed RNA polymerase subunit epsilon (B9IW56; by sequence model); rpoB, DNA-directed RNA polymerase subunit beta (B9IZI6; by sequence model)
- Bacillus cereus (strain ZK / E33L): rpoY, DNA-directed RNA polymerase subunit epsilon (Q635V2; by sequence model); rpoZ, DNA-directed RNA polymerase subunit omega (Q636F6; by sequence model); rpoA, DNA-directed RNA polymerase subunit alpha (Q63H64; by sequence model); rpoC, DNA-directed RNA polymerase subunit beta' (Q63H97; by sequence model); rpoB, DNA-directed RNA polymerase subunit beta (Q63H98; by sequence model)
- Bacillus cytotoxicus (strain DSM 22905 / CIP 110041 / 391-98 / NVH 391-98): rpoC, DNA-directed RNA polymerase subunit beta' (A7GK13; by sequence model); rpoA, DNA-directed RNA polymerase subunit alpha (A7GK47; by sequence model); rpoZ, DNA-directed RNA polymerase subunit omega (A7GRK0; by sequence model); rpoY, DNA-directed RNA polymerase subunit epsilon (A7GS04; by sequence model)
- Bacillus licheniformis (strain ATCC 14580 / DSM 13 / JCM 2505 / CCUG 7422 / NBRC 12200 / NCIMB 9375 / NCTC 10341 / NRRL NRS-1264 / Gibson 46): rpoZ, DNA-directed RNA polymerase subunit omega (Q65JS9; by sequence model); rpoY, DNA-directed RNA polymerase subunit epsilon (Q65K49; by sequence model); rpoA, DNA-directed RNA polymerase subunit alpha (Q65P79; by sequence model); rpoC, DNA-directed RNA polymerase subunit beta' (Q65PB4; by sequence model); rpoB, DNA-directed RNA polymerase subunit beta (Q65PB5; by sequence model)
- Bacillus mycoides (strain KBAB4) (Bacillus weihenstephanensis): rpoB, DNA-directed RNA polymerase subunit beta (A9VP69; by sequence model); rpoC, DNA-directed RNA polymerase subunit beta' (A9VP70; by sequence model); rpoZ, DNA-directed RNA polymerase subunit omega (A9VTA8; by sequence model); rpoY, DNA-directed RNA polymerase subunit epsilon (A9VUD8; by sequence model)
- Bacillus phage SPbeta (Bacillus phage SPBc2) (Bacteriophage SP-beta): yonO, DNA-directed RNA polymerase YonO (O64076; curator inference; PMID:28585540)
- Bacillus pumilus (strain SAFR-032): rpoB, DNA-directed RNA polymerase subunit beta (A8F976; by sequence model); rpoC, DNA-directed RNA polymerase subunit beta' (A8F977; by sequence model); rpoA, DNA-directed RNA polymerase subunit alpha (A8F9B2; by sequence model); rpoY, DNA-directed RNA polymerase subunit epsilon (A8FCR6; by sequence model); rpoZ, DNA-directed RNA polymerase subunit omega (A8FD34; by sequence model)
- Bacillus thuringiensis (strain Al Hakam): rpoB, DNA-directed RNA polymerase subunit beta (A0R8H2; by sequence model); rpoC, DNA-directed RNA polymerase subunit beta' (A0R8H3; by sequence model); rpoA, DNA-directed RNA polymerase subunit alpha (A0R8K6; by sequence model); rpoZ, DNA-directed RNA polymerase subunit omega (A0RHP3; by sequence model); rpoY, DNA-directed RNA polymerase subunit epsilon (A0RHY8; by sequence model)
- Bacillus thuringiensis subsp. konkukian (strain 97-27): rpoY, DNA-directed RNA polymerase subunit epsilon (Q6HEI9; by sequence model); rpoZ, DNA-directed RNA polymerase subunit omega (Q6HEU5; by sequence model); rpoA, DNA-directed RNA polymerase subunit alpha (Q6HPN2; by sequence model); rpoC, DNA-directed RNA polymerase subunit beta' (Q6HPR5; by sequence model); rpoB, DNA-directed RNA polymerase subunit beta (Q6HPR6; by sequence model)
- Bacillus velezensis (strain DSM 23117 / BGSC 10A6 / LMG 26770 / FZB42) (Bacillus amyloliquefaciens subsp. plantarum): rpoB, DNA-directed RNA polymerase subunit beta (A7Z0M9; by sequence model); rpoC, DNA-directed RNA polymerase subunit beta' (A7Z0N0; by sequence model); rpoA, DNA-directed RNA polymerase subunit alpha (A7Z0R5; by sequence model); rpoY, DNA-directed RNA polymerase subunit epsilon (A7Z465; by sequence model); rpoZ, DNA-directed RNA polymerase subunit omega (A7Z4I9; by sequence model)
- Bacteroides fragilis (strain ATCC 25285 / DSM 2151 / CCUG 4856 / JCM 11019 / LMG 10263 / NCTC 9343 / Onslow / VPI 2553 / EN-2): rpoB, DNA-directed RNA polymerase subunit beta (Q5L897; by sequence model); rpoC, DNA-directed RNA polymerase subunit beta' (Q5L898; by sequence model); rpoA, DNA-directed RNA polymerase subunit alpha (Q5L8D6; by sequence model)
- Bacteroides fragilis (strain YCH46): rpoB, DNA-directed RNA polymerase subunit beta (Q64NJ7; by sequence model); rpoC, DNA-directed RNA polymerase subunit beta' (Q64NJ8; by sequence model); rpoA, DNA-directed RNA polymerase subunit alpha (Q64NN5; by sequence model)
- Bacteroides thetaiotaomicron (strain ATCC 29148 / DSM 2079 / JCM 5827 / CCUG 10774 / NCTC 10582 / VPI-5482 / E50): rpoB, DNA-directed RNA polymerase subunit beta (Q8A469; by sequence model); rpoC, DNA-directed RNA polymerase subunit beta' (Q8A470; by sequence model); rpoA, DNA-directed RNA polymerase subunit alpha (Q8A4A2; by sequence model)
- Banna virus (BAV): Segment-1, RNA-directed RNA polymerase VP1 (Q9INJ1; by sequence model)
- Banzi virus (BANV): Genome polyprotein (C8XPA8; by sequence model)
- Barbarea verna (Land cress) (Erysimum vernum): rpoC2, DNA-directed RNA polymerase subunit beta'' (A4QK95; by sequence model); rpoC1, DNA-directed RNA polymerase subunit beta' (A4QK96; by sequence model); rpoB, DNA-directed RNA polymerase subunit beta (A4QK97; by sequence model); rpoA, DNA-directed RNA polymerase subunit alpha (A4QKD7; by sequence model)
- Barley mild mosaic virus (strain Na1) (BaMMV): Genome polyprotein 1 (P90245; by sequence model)
- Barley stripe mosaic virus (BSMV): RNA-directed RNA polymerase (Q80873; by sequence model)
- Barley yellow dwarf virus (isolate MAV) (BYDV): ORF1/ORF2, Putative RNA-directed RNA polymerase (P29044; by sequence model)
- Barley yellow dwarf virus (isolate P-PAV) (BYDV): ORF1/ORF2, Putative RNA-directed RNA polymerase (P29045; by sequence model)
- Barley yellow dwarf virus (isolate PAV) (BYDV): ORF1/ORF2, Putative RNA-directed RNA polymerase (P09505; by sequence model)
- Barley yellow mosaic virus (isolate China/Yancheng/1998) (BaYMV): Genome polyprotein 1 (Q9YJW3; by sequence model)
- Barley yellow mosaic virus (isolate Germany) (BaYMV): Genome polyprotein 1 (Q04574; by sequence model)
- Barley yellow mosaic virus (strain Japanese II-1) (BaYMV): Genome polyprotein 1 (Q01206; by sequence model)
- Barmah forest virus (BFV): Polyprotein P1234 (P87515; by sequence model)
- Bartonella bacilliformis (strain ATCC 35685 / KC583 / Herrer 020/F12,63): rpoZ, DNA-directed RNA polymerase subunit omega (A1US30; by sequence model); rpoB, DNA-directed RNA polymerase subunit beta (A1USC8; by sequence model); rpoC, DNA-directed RNA polymerase subunit beta' (A1USC9; by sequence model); rpoA, DNA-directed RNA polymerase subunit alpha (A1USR8; by sequence model)
- Bartonella henselae (strain ATCC 49882 / DSM 28221 / CCUG 30454 / Houston 1) (Rochalimaea henselae): rpoC, DNA-directed RNA polymerase subunit beta' (Q6G3X4; by sequence model); rpoZ, DNA-directed RNA polymerase subunit omega (Q6G465; by sequence model); rpoA, DNA-directed RNA polymerase subunit alpha (Q9FDC7; by sequence model); rpoB, DNA-directed RNA polymerase subunit beta (Q9KJG4; by sequence model)
- Bartonella quintana (strain Toulouse) (Rochalimaea quintana): rpoA, DNA-directed RNA polymerase subunit alpha (Q6FZE6; by sequence model); rpoC, DNA-directed RNA polymerase subunit beta' (Q6FZM0; by sequence model); rpoZ, DNA-directed RNA polymerase subunit omega (Q6G088; by sequence model); rpoB, DNA-directed RNA polymerase subunit beta (Q9KJM5; by sequence model)
- Bartonella tribocorum (strain DSM 28219 / CCUG 45778 / CIP 105476 / IBS 506): rpoZ, DNA-directed RNA polymerase subunit omega (A9IRL2; by sequence model); rpoB, DNA-directed RNA polymerase subunit beta (A9ISG1; by sequence model); rpoC, DNA-directed RNA polymerase subunit beta' (A9ISG4; by sequence model); rpoA, DNA-directed RNA polymerase subunit alpha (A9IVZ5; by sequence model)
- Bat coronavirus 133/2005 (BtCoV) (BtCoV/133/2005): rep, Replicase polyprotein 1ab (P0C6W1; by sequence model)
- Bat coronavirus 279/2005 (BtCoV) (BtCoV/279/2005): rep, Replicase polyprotein 1ab (P0C6V9; by sequence model)
- Bat coronavirus 512/2005 (BtCoV) (BtCoV/512/2005): rep, Replicase polyprotein 1ab (P0C6W0; by sequence model)
- Bat coronavirus HKU3 (BtCoV) (SARS-like coronavirus HKU3): rep, Replicase polyprotein 1ab (P0C6W2; by sequence model)
- Bat coronavirus HKU4 (BtCoV) (BtCoV/HKU4/2004): rep, Replicase polyprotein 1ab (P0C6W3; by sequence model)
- Bat coronavirus HKU5 (BtCoV) (BtCoV/HKU5/2004): rep, Replicase polyprotein 1ab (P0C6W4; by sequence model)
- Bat coronavirus HKU9 (BtCoV) (BtCoV/HKU9): rep, Replicase polyprotein 1ab (P0C6W5; by sequence model)
- Bat coronavirus Rp3/2004 (BtCoV/Rp3/2004) (SARS-like coronavirus Rp3): rep, Replicase polyprotein 1ab (P0C6W6; by sequence model)
- Baumannia cicadellinicola subsp. Homalodisca coagulata: rpoC, DNA-directed RNA polymerase subunit beta' (Q1LSX6; by sequence model); rpoB, DNA-directed RNA polymerase subunit beta (Q1LSX7; by sequence model); rpoA, DNA-directed RNA polymerase subunit alpha (Q1LTB3; by sequence model); rpoZ, DNA-directed RNA polymerase subunit omega (Q1LTY2; by sequence model)
- Bdellovibrio bacteriovorus (strain ATCC 15356 / DSM 50701 / NCIMB 9529 / HD100): rpoB, DNA-directed RNA polymerase subunit beta (Q6MJ09; by sequence model); rpoC, DNA-directed RNA polymerase subunit beta' (Q6MJ10; by sequence model); rpoA, DNA-directed RNA polymerase subunit alpha (Q6MJ36; by sequence model); rpoZ, DNA-directed RNA polymerase subunit omega (Q6MMQ7; by sequence model)
- Bean common mosaic necrosis virus (strain NL-3) (BCMNV) (Bean common mosaic virus serotype A (strain NL-3)): Genome polyprotein (Q65399; by sequence model)
- Bean yellow mosaic virus: Genome polyprotein (P17765; by sequence model)
- Bean-pod mottle virus (strain Kentucky G7) (BPMV): RNA1 polyprotein (Q9YJU5; by sequence model)
- Bear Canyon mammarenavirus (isolate Mouse/United States/AV A0070039/2000) (BCNV): L, RNA-directed RNA polymerase L (A0PJ24; by sequence model)
- Bebaru virus (BEBV): Polyprotein P1234 (H6STZ4; by sequence model)
- Beet mosaic virus (BtMV): Genome polyprotein (Q6XW15; by sequence model)
- Beet necrotic yellow vein virus (isolate Japan/S) (BNYVV): ORF1, Replicase (Q65667)
- Beet ringspot virus (BRSV) (Tomato black ring virus (strain S)): RNA1 polyprotein (P18522; by sequence model)
- Beet yellows virus (isolate Ukraine) (BYV) (Sugar beet yellows virus): 1a-1b, Replicase polyprotein 1ab (Q08534; by sequence model)
- Beijerinckia indica subsp. indica (strain ATCC 9039 / DSM 1715 / NCIMB 8712): rpoA, DNA-directed RNA polymerase subunit alpha (B2IF96; by sequence model); rpoZ, DNA-directed RNA polymerase subunit omega (B2IIA1; by sequence model); rpoC, DNA-directed RNA polymerase subunit beta' (B2IK56; by sequence model)
- Berne virus (BEV): rep, Replicase polyprotein 1ab (P0C6V7; by sequence model)
- Beutenbergia cavernae (strain ATCC BAA-8 / DSM 12333 / CCUG 43141 / JCM 11478 / NBRC 16432 / NCIMB 13614 / HKI 0122): rpoA, DNA-directed RNA polymerase subunit alpha (C5C0G1; by sequence model); rpoC, DNA-directed RNA polymerase subunit beta' (C5C0K2; by sequence model); rpoZ, DNA-directed RNA polymerase subunit omega (C5C692; by sequence model)
- Bifidobacterium adolescentis (strain ATCC 15703 / DSM 20083 / NCTC 11814 / E194a): rpoA, DNA-directed RNA polymerase subunit alpha (A1A095; by sequence model); rpoZ, DNA-directed RNA polymerase subunit omega (A1A0T8; by sequence model); rpoC, DNA-directed RNA polymerase subunit beta' (A1A316; by sequence model); rpoB, DNA-directed RNA polymerase subunit beta (A1A317; by sequence model)
- Bifidobacterium animalis subsp. lactis (strain AD011): rpoZ, DNA-directed RNA polymerase subunit omega (B8DTW7; by sequence model); rpoC, DNA-directed RNA polymerase subunit beta' (B8DWJ5; by sequence model)
- Bifidobacterium longum (strain DJO10A): rpoZ, DNA-directed RNA polymerase subunit omega (B3DRM7; by sequence model); rpoC, DNA-directed RNA polymerase subunit beta' (B3DTE1; by sequence model); rpoB, DNA-directed RNA polymerase subunit beta (B3DTE2; by sequence model)
- Bifidobacterium longum (strain NCC 2705): rpoZ, DNA-directed RNA polymerase subunit omega (Q8G3H3; by sequence model); rpoA, DNA-directed RNA polymerase subunit alpha (Q8G3Z3; by sequence model); rpoB, DNA-directed RNA polymerase subunit beta (Q8G514; by sequence model); rpoC, DNA-directed RNA polymerase subunit beta' (Q8G515; by sequence model)
- Bifidobacterium longum subsp. infantis (strain ATCC 15697 / DSM 20088 / JCM 1222 / NCTC 11817 / S12): rpoB, DNA-directed RNA polymerase subunit beta (B7GUG7; by sequence model); rpoZ, DNA-directed RNA polymerase subunit omega (B7GUQ0; by sequence model)
- Bigelowiella natans (Pedinomonas minutissima) (Chlorarachnion sp. (strain CCMP621)): rpoB, DNA-directed RNA polymerase subunit beta (Q06J17; by sequence model); rpoC1, DNA-directed RNA polymerase subunit beta' (Q06J18; by sequence model); rpoC2, DNA-directed RNA polymerase subunit beta'' (Q06J19; by sequence model); rpoA, DNA-directed RNA polymerase subunit alpha (Q06J39)
- Black Creek Canal orthohantavirus (BCCV) (Black Creek Canal virus): RdRp, RNA-directed RNA polymerase L (V5IVB1; by sequence model)
- Black beetle virus (BBV): RNA-directed RNA polymerase (Q96631; physiological direction left-to-right; by similarity)
- Blackberry virus Y (isolate Blackberry plant/USA:Arkansas/C3ARK/2005) (BVY): Genome polyprotein (A0AUJ5; by sequence model)
- Blackcurrant reversion association virus (BRAV): RNA1 polyprotein (Q8V5E0; by sequence model)
- Blochmanniella floridana: rpoA, DNA-directed RNA polymerase subunit alpha (Q7VQC3; by sequence model); rpoB, DNA-directed RNA polymerase subunit beta (Q7VRP7; by sequence model); rpoC, DNA-directed RNA polymerase subunit beta' (Q7VRP8; by sequence model)
- Blochmanniella pennsylvanica (strain BPEN): rpoZ, DNA-directed RNA polymerase subunit omega (Q491W4; by sequence model); rpoB, DNA-directed RNA polymerase subunit beta (Q492B9; by sequence model); rpoC, DNA-directed RNA polymerase subunit beta' (Q492C0; by sequence model); rpoA, DNA-directed RNA polymerase subunit alpha (Q493I4; by sequence model)
- Blotched snakehead virus (BSNV) (Channa lucius virus): VP1, RNA-directed RNA polymerase (Q8AZL8; by sequence model)
- Blueberry scorch virus (BBScV): ORF1, RNA replication polyprotein (Q65652; by sequence model)
- Bluetongue virus 10 (isolate USA) (BTV 10): Segment-1, RNA-directed RNA polymerase (P13840; by sequence model)
- Boolarra virus (BoV): RNA-directed RNA polymerase (Q992J0; physiological direction left-to-right; by similarity)
- Bordetella avium (strain 197N): rpoZ, DNA-directed RNA polymerase subunit omega (Q2L066; by sequence model); rpoA, DNA-directed RNA polymerase subunit alpha (Q2L238; by sequence model); rpoC, DNA-directed RNA polymerase subunit beta' (Q2L2L3; by sequence model); rpoB, DNA-directed RNA polymerase subunit beta (Q2L2M3; by sequence model)
- Bordetella bronchiseptica (strain ATCC BAA-588 / NCTC 13252 / RB50) (Alcaligenes bronchisepticus): rpoA, DNA-directed RNA polymerase subunit alpha (P0A4E6; by sequence model); rpoZ, DNA-directed RNA polymerase subunit omega (Q7WI79; by sequence model); rpoC, DNA-directed RNA polymerase subunit beta' (Q7WRD8; by sequence model); rpoB, DNA-directed RNA polymerase subunit beta (Q7WRD9; by sequence model)
- Bordetella parapertussis (strain 12822 / ATCC BAA-587 / NCTC 13253): rpoA, DNA-directed RNA polymerase subunit alpha (P0A4E7; by sequence model); rpoC, DNA-directed RNA polymerase subunit beta' (Q7W2G8; by sequence model); rpoB, DNA-directed RNA polymerase subunit beta (Q7W2G9; by sequence model); rpoZ, DNA-directed RNA polymerase subunit omega (Q7W6B1; by sequence model)
- Bordetella pertussis (strain Tohama I / ATCC BAA-589 / NCTC 13251): rpoA, DNA-directed RNA polymerase subunit alpha (P0A4E5; by sequence model); rpoZ, DNA-directed RNA polymerase subunit omega (Q7VXZ4; by sequence model); rpoC, DNA-directed RNA polymerase subunit beta' (Q7W0R8; by sequence model); rpoB, DNA-directed RNA polymerase subunit beta (Q7W0R9; by sequence model)
- Bordetella petrii (strain ATCC BAA-461 / DSM 12804 / CCUG 43448 / CIP 107267 / Se-1111R): rpoA, DNA-directed RNA polymerase subunit alpha (A9IHR6; by sequence model); rpoC, DNA-directed RNA polymerase subunit beta' (A9IJ22; by sequence model); rpoB, DNA-directed RNA polymerase subunit beta (A9IJ25; by sequence model); rpoZ, DNA-directed RNA polymerase subunit omega (A9ILJ1; by sequence model)
- Borna disease virus (strain V) (BDV): L, RNA-directed RNA polymerase L (P52639; by sequence model)
- Borna disease virus 1 (BoDV-1): L, RNA-directed RNA polymerase L (Q8JMN0; by sequence model)
- Borrelia duttonii (strain Ly): rpoC, DNA-directed RNA polymerase subunit beta' (B5RLU8; by sequence model); rpoB, DNA-directed RNA polymerase subunit beta (B5RLU9; by sequence model)
- Borrelia garinii subsp. bavariensis (strain ATCC BAA-2496 / DSM 23469 / PBi) (Borreliella bavariensis): rpoA, DNA-directed RNA polymerase subunit alpha (Q661B8; by sequence model); rpoB, DNA-directed RNA polymerase subunit beta (Q661M9; by sequence model); rpoC, DNA-directed RNA polymerase subunit beta' (Q661N0; by sequence model)
- Borrelia hermsii (strain HS1 / DAH): rpoC, DNA-directed RNA polymerase subunit beta' (B2S091; by sequence model); rpoB, DNA-directed RNA polymerase subunit beta (B2S092; by sequence model)
- Borrelia recurrentis (strain A1): rpoC, DNA-directed RNA polymerase subunit beta' (B5RRJ6; by sequence model); rpoB, DNA-directed RNA polymerase subunit beta (B5RRJ7; by sequence model)
- Borrelia turicatae (strain 91E135): rpoC, DNA-directed RNA polymerase subunit beta' (A1QZH6; by sequence model); rpoB, DNA-directed RNA polymerase subunit beta (A1QZH7; by sequence model)
- Borreliella afzelii (strain PKo) (Borrelia afzelii): rpoA, DNA-directed RNA polymerase subunit alpha (Q0SN05; by sequence model); rpoB, DNA-directed RNA polymerase subunit beta (Q0SNB8; by sequence model); rpoC, DNA-directed RNA polymerase subunit beta' (Q0SNB9; by sequence model)
- Borreliella burgdorferi (strain ATCC 35210 / DSM 4680 / CIP 102532 / B31) (Borrelia burgdorferi): rpoC, DNA-directed RNA polymerase subunit beta' (O51349; by sequence model); rpoA, DNA-directed RNA polymerase subunit alpha (O51455; by sequence model); rpoB, DNA-directed RNA polymerase subunit beta (Q59191; by sequence model)
- Borreliella burgdorferi (strain ZS7) (Borrelia burgdorferi): rpoC, DNA-directed RNA polymerase subunit beta' (B7J1W0; by sequence model); rpoB, DNA-directed RNA polymerase subunit beta (B7J1W1; by sequence model)
- Botrytis virus F (isolate Botrytis cinerea/New Zealand/Howitt/2001) (BotV-F): ORF1, RNA replication protein (Q9DRA1; by sequence model)
- Botrytis virus X (isolate Botrytis cinerea/New Zealand/Howitt/2006) (BOTV-X): RNA replication protein (Q6YNQ7; by sequence model)
- Bovine Schmallenberg virus (isolate Bovine/BH80/Germany/2011) (SBV): L, RNA-directed RNA polymerase L (H2AM11; by sequence model)
- Bovine coronavirus (strain 98TXSF-110-ENT) (BCoV-ENT) (BCV): rep, Replicase polyprotein 1ab (P0C6W7; by sequence model)
- Bovine coronavirus (strain 98TXSF-110-LUN) (BCoV-LUN) (BCV): rep, Replicase polyprotein 1ab (P0C6W8; by sequence model)
- Bovine coronavirus (strain Mebus) (BCoV) (BCV): rep, Replicase polyprotein 1ab (P0C6W9; by sequence model)
- Bovine coronavirus (strain Quebec) (BCoV) (BCV): rep, Replicase polyprotein 1ab (P0C6X0; by sequence model)
- Bovine enteric calicivirus NB (isolate Bovine/United States/N ebraska/1980) (BEC-NB): ORF1, Genome polyprotein (Q8JN60; by sequence model)
- Bovine enteric calicivirus Newbury agent-1 (isolate Bovine/UK/Newbury1/1976) (BEC): ORF1, Genome polyprotein (Q288N7; by sequence model)
- Bovine enterovirus (strain VG-5-27) (BEV): Genome polyprotein (P12915; by sequence model)
- Bovine ephemeral fever virus (strain BB7721) (BEFV): L, RNA-directed RNA polymerase L (Q9E784; by sequence model)
- Bovine respiratory syncytial virus (strain A51908) (BRS): L, RNA-directed RNA polymerase L (O91940; by sequence model)
- Bovine viral diarrhea virus (isolate NADL) (BVDV) (Mucosal disease virus): Genome polyprotein (P19711; by sequence model)
- Bovine viral diarrhea virus (strain CP7) (BVDV) (Mucosal disease virus): Genome polyprotein (Q96662; by sequence model)
- Bovine viral diarrhea virus (strain SD-1) (BVDV) (Mucosal disease virus): Genome polyprotein (Q01499; by sequence model)
- Brachypodium distachyon (Purple false brome) (Trachynia distachya): rpoC1, DNA-directed RNA polymerase subunit beta' (B3TN43; by sequence model)
- Bradyrhizobium diazoefficiens (strain JCM 10833 / BCRC 13528 / IAM 13628 / NBRC 14792 / USDA 110): rpoB, DNA-directed RNA polymerase subunit beta (Q89J74; by sequence model); rpoC, DNA-directed RNA polymerase subunit beta' (Q89J75; by sequence model); rpoA, DNA-directed RNA polymerase subunit alpha (Q89JA7; by sequence model); rpoZ, DNA-directed RNA polymerase subunit omega (Q9RH70)
- Bradyrhizobium sp. (strain BTAi1 / ATCC BAA-1182): rpoZ, DNA-directed RNA polymerase subunit omega (A5EKM2; by sequence model); rpoA, DNA-directed RNA polymerase subunit alpha (A5ELK3; by sequence model); rpoC, DNA-directed RNA polymerase subunit beta' (A5ELN6; by sequence model); rpoB, DNA-directed RNA polymerase subunit beta (A5ELN7; by sequence model)
- Bradyrhizobium sp. (strain ORS 278): rpoB, DNA-directed RNA polymerase subunit beta (A4YSI1; by sequence model); rpoC, DNA-directed RNA polymerase subunit beta' (A4YSI2; by sequence model); rpoA, DNA-directed RNA polymerase subunit alpha (A4YSL6; by sequence model); rpoZ, DNA-directed RNA polymerase subunit omega (A4YWD3; by sequence model)
- Breda virus 1 (BRV-1): rep, Replicase polyprotein 1ab (P0C6V8; by sequence model)
- Brevibacillus brevis (strain 47 / JCM 6285 / NBRC 100599): rpoZ, DNA-directed RNA polymerase subunit omega (C0ZG01; by sequence model); rpoB, DNA-directed RNA polymerase subunit beta (C0ZIH0; by sequence model); rpoA, DNA-directed RNA polymerase subunit alpha (C0ZIK7; by sequence model)
- Broad bean mottle virus: ORF2a, RNA-directed RNA polymerase 2a (P27462)
- Broad bean wilt virus 1 (strain Spinach/United States/ATCC PV-132/1963) (BBWV-1): RNA1, RNA1 polyprotein (Q76L40; by sequence model)
- Broad bean wilt virus 2 (BBWV-2): RNA1 polyprotein (Q9WNW0; by sequence model)
- Brochothrix thermosphacta (Microbacterium thermosphactum): rpoC, DNA-directed RNA polymerase subunit beta' (P77839; by sequence model)
- Brome mosaic virus (BMV): ORF2a, RNA-directed RNA polymerase 2a (P03594; by sequence model)
- Brome streak virus (strain 11-Cal) (BStV) (Brome streak mosaic rymovirus): Genome polyprotein (Q65730; by sequence model)
- Brome streak virus (strain German) (BStV) (Brome streak mosaic rymovirus): Genome polyprotein (Q65729; by sequence model)
- Bromus inermis (Smooth brome grass) (Bromopsis inermis): rpoA, DNA-directed RNA polymerase subunit alpha (P92220; by sequence model)
- Brucella abortus (strain 2308): rpoB, DNA-directed RNA polymerase subunit beta (Q2YM15; by sequence model); rpoC, DNA-directed RNA polymerase subunit beta' (Q2YM16; by sequence model); rpoZ, DNA-directed RNA polymerase subunit omega (Q2YN12; by sequence model); rpoA, DNA-directed RNA polymerase subunit alpha (Q2YRU0; by sequence model)
- Brucella abortus (strain S19): rpoA, DNA-directed RNA polymerase subunit alpha (B2S655; by sequence model); rpoC, DNA-directed RNA polymerase subunit beta' (B2S686; by sequence model); rpoB, DNA-directed RNA polymerase subunit beta (B2S687; by sequence model); rpoZ, DNA-directed RNA polymerase subunit omega (B2SAC9; by sequence model)
- Brucella abortus biovar 1 (strain 9-941): rpoB, DNA-directed RNA polymerase subunit beta (Q57CP8; by sequence model); rpoC, DNA-directed RNA polymerase subunit beta' (Q57CP9; by sequence model); rpoA, DNA-directed RNA polymerase subunit alpha (Q57CT2; by sequence model); rpoZ, DNA-directed RNA polymerase subunit omega (Q57E91; by sequence model)
- Brucella anthropi (strain ATCC 49188 / DSM 6882 / CCUG 24695 / JCM 21032 / LMG 3331 / NBRC 15819 / NCTC 12168 / Alc 37) (Ochrobactrum anthropi): rpoB, DNA-directed RNA polymerase subunit beta (A6X0A9; by sequence model); rpoC, DNA-directed RNA polymerase subunit beta' (A6X0B0; by sequence model); rpoA, DNA-directed RNA polymerase subunit alpha (A6X0E2; by sequence model); rpoZ, DNA-directed RNA polymerase subunit omega (A6X296; by sequence model)
- Brucella canis (strain ATCC 23365 / NCTC 10854 / RM-666): rpoA, DNA-directed RNA polymerase subunit alpha (A9M5M5; by sequence model); rpoC, DNA-directed RNA polymerase subunit beta' (A9M5Q8; by sequence model); rpoB, DNA-directed RNA polymerase subunit beta (A9M5R0; by sequence model); rpoZ, DNA-directed RNA polymerase subunit omega (A9MA26; by sequence model)
- Brucella melitensis biotype 1 (strain ATCC 23456 / CCUG 17765 / NCTC 10094 / 16M): rpoZ, DNA-directed RNA polymerase subunit omega (Q8YG64; by sequence model); rpoA, DNA-directed RNA polymerase subunit alpha (Q8YHL6; by sequence model); rpoC, DNA-directed RNA polymerase subunit beta' (Q8YHP7; by sequence model); rpoB, DNA-directed RNA polymerase subunit beta (Q8YHP8; by sequence model)
- Brucella melitensis biotype 2 (strain ATCC 23457): rpoZ, DNA-directed RNA polymerase subunit omega (C0RHZ3; by sequence model); rpoA, DNA-directed RNA polymerase subunit alpha (C0RJH6; by sequence model); rpoC, DNA-directed RNA polymerase subunit beta' (C0RJK9; by sequence model); rpoB, DNA-directed RNA polymerase subunit beta (C0RJL1; by sequence model)
- Brucella ovis (strain ATCC 25840 / 63/290 / NCTC 10512): rpoZ, DNA-directed RNA polymerase subunit omega (A5VPI8; by sequence model); rpoA, DNA-directed RNA polymerase subunit alpha (A5VQY2; by sequence model); rpoC, DNA-directed RNA polymerase subunit beta' (A5VR14; by sequence model); rpoB, DNA-directed RNA polymerase subunit beta (A5VR15; by sequence model)
- Brucella suis (strain ATCC 23445 / NCTC 10510): rpoA, DNA-directed RNA polymerase subunit alpha (B0CH07; by sequence model); rpoC, DNA-directed RNA polymerase subunit beta' (B0CH40; by sequence model); rpoB, DNA-directed RNA polymerase subunit beta (B0CH41; by sequence model); rpoZ, DNA-directed RNA polymerase subunit omega (B0CKX7; by sequence model)
- Brucella suis biovar 1 (strain 1330): rpoB, DNA-directed RNA polymerase subunit beta (Q8G069; by sequence model); rpoC, DNA-directed RNA polymerase subunit beta' (Q8G070; by sequence model); rpoA, DNA-directed RNA polymerase subunit alpha (Q8G094; by sequence model); rpoZ, DNA-directed RNA polymerase subunit omega (Q8G1Q6; by sequence model)
- Buchnera aphidicola subsp. Acyrthosiphon pisum (strain 5A): rpoB, DNA-directed RNA polymerase subunit beta (B8D8J6; by sequence model)
- Buchnera aphidicola subsp. Acyrthosiphon pisum (strain APS) (Acyrthosiphon pisum symbiotic bacterium): rpoC, DNA-directed RNA polymerase subunit beta' (P57145; by sequence model); rpoB, DNA-directed RNA polymerase subunit beta (P57146; by sequence model); rpoA, DNA-directed RNA polymerase subunit alpha (P57566; by sequence model)
- Buchnera aphidicola subsp. Acyrthosiphon pisum (strain Tuc7): rpoB, DNA-directed RNA polymerase subunit beta (B8D6V0; by sequence model)
- Buchnera aphidicola subsp. Baizongia pistaciae (strain Bp): rpoA, DNA-directed RNA polymerase subunit alpha (P59455; by sequence model); rpoB, DNA-directed RNA polymerase subunit beta (Q89B20; by sequence model); rpoC, DNA-directed RNA polymerase subunit beta' (Q89B21; by sequence model)
- Buchnera aphidicola subsp. Cinara cedri (strain Cc): rpoA, DNA-directed RNA polymerase subunit alpha (Q057C9; by sequence model); rpoB, DNA-directed RNA polymerase subunit beta (Q058E5; by sequence model); rpoC, DNA-directed RNA polymerase subunit beta' (Q058E6; by sequence model)
- Buchnera aphidicola subsp. Schizaphis graminum (strain Sg): rpoA, DNA-directed RNA polymerase subunit alpha (O69232; by sequence model); rpoB, DNA-directed RNA polymerase subunit beta (P41184; by sequence model); rpoC, DNA-directed RNA polymerase subunit beta' (P41185; by sequence model)
- Buggy Creek virus (BUGCV): Polyprotein P1234 (H6STZ6; by sequence model)
- Bunyamwera virus (BUNV): L, RNA-directed RNA polymerase L (P20470; by sequence model)
- Bunyavirus La Crosse: L, RNA-directed RNA polymerase L (A5HC98; by similarity)
- Bunyavirus La Crosse (isolate Human/United States/L78/1978): L, RNA-directed RNA polymerase L (Q8JPR2; by similarity)
- Burkholderia ambifaria (strain ATCC BAA-244 / DSM 16087 / CCUG 44356 / LMG 19182 / AMMD) (Burkholderia cepacia (strain AMMD)): rpoZ, DNA-directed RNA polymerase subunit omega (Q0BHF4; by sequence model); rpoA, DNA-directed RNA polymerase subunit alpha (Q0BJ20; by sequence model); rpoC, DNA-directed RNA polymerase subunit beta' (Q0BJ53; by sequence model); rpoB, DNA-directed RNA polymerase subunit beta (Q0BJ54; by sequence model)
- Burkholderia ambifaria (strain MC40-6): rpoB, DNA-directed RNA polymerase subunit beta (B1YRC2; by sequence model); rpoC, DNA-directed RNA polymerase subunit beta' (B1YRC3; by sequence model); rpoA, DNA-directed RNA polymerase subunit alpha (B1YRQ5; by sequence model); rpoZ, DNA-directed RNA polymerase subunit omega (B1YUY0; by sequence model)
- Burkholderia cenocepacia (strain ATCC BAA-245 / DSM 16553 / LMG 16656 / NCTC 13227 / J2315 / CF5610) (Burkholderia cepacia (strain J2315)): rpoB, DNA-directed RNA polymerase subunit beta (B4E5B2; by sequence model); rpoC, DNA-directed RNA polymerase subunit beta' (B4E5B3; by sequence model); rpoA, DNA-directed RNA polymerase subunit alpha (B4E5E6; by sequence model); rpoZ, DNA-directed RNA polymerase subunit omega (B4EBP5; by sequence model)
